5-(3-Pyridyl)-2-hydroxytetrahydrofuran (cpd20832) in ModelSEED biochemistry

formula C9H11NO2, charge 0, mass 165.0; SMILES OC1CCC(c2cccnc2)O1; InChIKey LHGVLZHIYVKZBT-UHFFFAOYSA-N

KEGG C19578

Formed in:
- 1-(Methylnitrosoamino)-4-(3-pyridinyl)-1,4-butanediol <=> N-nitrosomethanamine + 5-(3-Pyridyl)-2-hydroxytetrahydrofuran (rxn16271)
Consumed in:
- 5-(3-Pyridyl)-2-hydroxytetrahydrofuran => gamma-Hydroxy-3-pyridinebutanoate (rxn16276)